NCAM1 (neural cell adhesion molecule 1)
Signalling relations curated in SPIKE. Organism: Homo sapiens.

- Upstream: MIR122 inhibits (-) NCAM1. Luciferase activity assay [Tsai 2009, PMID 19296470]
- Upstream: ATM regulates (effect not stated) NCAM1 by phosphorylation. Shelly
- Interacts with: PRNP (IP) [PMID 16713569]